Organism: Rattus norvegicus
Source: PhosphoSitePlus regulatory sites

Modified sites with a known effect (6):
- S584 phosphorylation: LYLLDRFsPFGRFKV | domain Lig_chan | function: intracellular localization; activity, inhibited | process: cell cycle regulation | PMID 33184446
- S889 phosphorylation: AITSTLAsSFKRRRS | function: molecular association, regulation | protein binding: Calmodulin (disrupted) | PMID 9252405
- S890 phosphorylation: ITSTLASsFKRRRSS | function: molecular association, regulation; intracellular localization; activity, inhibited | protein binding: Calmodulin (disrupted) | PMID 21163614; 9030583; 9252405
- S896 phosphorylation: SSFKRRRsSKDTSTG | function: molecular association, regulation | protein binding: CAMK2A (disrupted); Calmodulin (disrupted) | PMID 36373991; 9252405
- S897 phosphorylation: SFKRRRSsKDTSTGG | function: receptor desensitization, inhibited; molecular association, regulation; receptor inactivation, inhibited | protein binding: Calmodulin (disrupted) | PMID 24847051; 9252405
- T900 phosphorylation: RRRSSKDtSTGGGRG | function: activity, inhibited | note: phosphomimetic mutations increased sensitivity to inhibition by ethanol | PMID 21163614

Protein: Grin1 (glutamate ionotropic receptor NMDA type subunit 1)
Protein type: Channel, calcium; Channel, ligand-gated; Membrane protein, integral; Membrane protein, multi-pass
UniProt: P35439
